IGLC6: pathway-derived functional interactions
Reactome functional interaction network. Organism: Homo sapiens.

IGLC6 acts on [catalysis, same complex, shared input] VAV2, VAV3.
IGLC6 acts on [catalysis] C2, C4A, C4B, GAB2, GRAP2, ITK, LAT, LAT2, LCP2, PRKCQ, RAC1, SHC1, TEC.
IGLC6 acts on and is acted on by [activation, catalysis, same complex, shared input] C1QA, C1QB, C1QC.
IGLC6 acts on and is acted on by [catalysis, same complex, shared input] BLNK, BTK, CD247, CD3G, CD79A, CD79B, FCGR1A, FCGR2A, FCGR3A, GRB2, IGHD, IGHG1, IGHG2, IGHG3, IGHG4, IGHM, IGHV, IGHV1-2, IGHV1-46, IGHV1-69, IGHV2-5, IGHV2-70, IGHV3-11, IGHV3-13, IGHV3-23, IGHV3-30, IGHV3-33, IGHV3-48, IGHV3-53, IGHV3-7, IGHV3-9, IGHV4-34, IGHV4-39, IGHV4-59, IGHV7-81, IGLV1-40, IGLV1-44, IGLV1-47, IGLV1-51, IGLV2-11, IGLV2-14, IGLV2-23, IGLV2-8, IGLV3-1, IGLV3-19, IGLV3-21, IGLV3-25, IGLV3-27, IGLV6-57, IGLV7-43, NCK1, PLCG1, PLCG2, SH3KBP1, SOS1, V1-11, V1-13, V1-16, V1-20, V1-3, V1-5, V1-7, V1-9, V2-11, V2-15, V2-17, V2-19, V2-8, V3-2, V3-3, V3-4, V4-1, V4-2, V4-6, V5-1, V5-4, V5-6, VAV1.
IGLC6 acts on and is acted on by [catalysis, shared input] IGKC, IGKV1-12, IGKV1-16, IGKV1-17, IGKV1-33, IGKV1-39, IGKV1-5, IGKV1D-12, IGKV1D-16, IGKV2-29, IGKV2-30, IGKV2D-28, IGKV2D-30, IGKV2D-40, IGKV3-11, IGKV3-15, IGKV3-20, IGKV3D-20, IGKV4-1, IGKV5-2, IGLC1, IGLC2, IGLC3, IGLC7, IGLV.
IGLC6 inhibits (-) and is acted on by [catalysis, inhibition, same complex] LYN.
IGLC6 inhibits (-) and is acted on by [catalysis, inhibition] BLK, FYN.
IGLC6 is acted on by [activation] CRP.
IGLC6 is acted on by [catalysis, inhibition, same complex, shared input] SYK.
IGLC6 is acted on by [catalysis] FGR, HCK, SRC, YES1.
IGLC6 is functionally linked, without direction, to [same complex, same reaction, shared input] CD22, PTPN6.
IGLC6 is functionally linked, without direction, to [same complex, shared input] CRK, DOCK1, ELMO1, ELMO2, FCAMR, FCER1A, FCER1G, FCGR2B, MS4A2, PIK3CA, PIK3CB, PIK3R1, PIK3R2, SERPING1.
IGLC6 is functionally linked, without direction, to [same complex] AMBP, C1R, C1S, IGHA1, IGHA2, IGHE, JCHAIN.
IGLC6 is functionally linked, without direction, to [shared input] ACTR2, ACTR3, ARPC1A, ARPC1B, ARPC2, ARPC3, ARPC4, ARPC5, MYH2, MYO1C.